Drug: Trastuzumab pamirtecan (USAN)
KEGG drug D12978

Properties
Type: Antibody-drug conjugate

Efficacy
Antineoplastic

Targets
ERBB2 (HER2, CD340)
TOP1

Class
Antineoplastic
DG01918  Tyrosine kinase inhibitor
DG01917  Receptor tyrosine kinase inhibitor
DG03158  HER2 inhibitor

Classification
Drug groups > Antineoplastic > DG01918  Tyrosine kinase inhibitor > DG01917  Receptor tyrosine kinase inhibitor > DG03158  HER2 inhibitor
Target-based classification of drugs > Protein kinases > Receptor tyrosine kinases (RTK) > EGFR family > ERBB2 (HER2, CD340)
Target-based classification of drugs > Enzymes > Isomerases (EC5) > DNA topoisomerase > TOP1

Cross-references
CAS: 2792722-57-5
PubChem: 504099494
